Ortholog: TDP-4-oxo-6-deoxy-alpha-D-glucose-3,4-oxoisomerase
KEGG ortholog K20679
Symbol: fdtA
EC: 5.3.2.3

Reactions catalysed:
dTDP-4-oxo-6-deoxy-D-glucose <=> dTDP-3-dehydro-6-deoxy-alpha-D-galactopyranose (R09904)

Pathways:
Polyketide sugar unit biosynthesis (map00523)
O-Antigen nucleotide sugar biosynthesis (map00541)
Metabolic pathways (map01100)
Biosynthesis of secondary metabolites (map01110)
Biosynthesis of nucleotide sugars (map01250)

Modules:
dTDP-D-Fuc3NAc biosynthesis, Glc-1P => dTDP-D-Fuc3NAc (M01023)

Functional classification:
Enzymes > 5. Isomerases > 5.3  Intramolecular oxidoreductases > 5.3.2  Interconverting keto- and enol-groups > 5.3.2.3  TDP-4-oxo-6-deoxy-alpha-D-glucose-3,4-oxoisomerase (dTDP-3-dehydro-6-deoxy-alpha-D-galactopyranose-forming)

Cross-references:
RN: R09904

References:
Pfoestl A et al. Biosynthesis of dTDP-3-acetamido-3,6-dideoxy-alpha-D-galactose in Aneurinibacillus thermoaerophilus L420-91T. J Biol Chem 278:26410-7 (2003) doi:10.1074/jbc.M300858200
